Pathway figure: Proposed model of the two waves of autophagy induced by PPRV via distinct pathways
Paper: Autophagy induction by the pathogen receptor NECTIN4 and sustained autophagy contribute to peste des petits ruminants virus infectivity. Bo Yang, et al. Autophagy. 2020;16(5):842-861. PMC7144873, F10

Caption: Proposed model of the two waves of autophagy induced by PPRV via distinct pathways. PPRV induces a first transient wave of autophagy via a mechanism involving its cellular receptor NECTIN4 and an AKT-MTOR-dependent pathway. Soon after infection, new autophagic signalling is initiated that requires viral replication and protein expression. The IRGM-HSPA1A pathway is required for the second wave of autophagy induced by PPRV infection.
